# HMGCS1 (Hydroxymethylglutaryl-CoA synthase, cytoplasmic, Q01581), Homo sapiens

Lipid metabolism enzyme curated in SwissLipids (SLP:000000724). Curated reactions: 1.

- acetoacetyl-CoA + acetyl-CoA + H2O => CoA + H+ + (S)-3-hydroxy-3-methylglutaryl-CoA [RHEA:10189]